# Mucolipidosis III
KEGG disease H02130
Also called: Pseudo-Hurler polydystrophy
Category: Inherited metabolic disorder, Lysosomal disease

Mucolipidosis type III (MLIII), or pseudo-Hurler polydystrophy, is an autosomal recessive disorder affecting lysosomal hydrolase trafficking. The clinical phenotype is variable, and some MLIII patients survive to adulthood. MLIII is caused by the deficiency of GlcNac-1-phosphotransferase, that exists as a heterohexamer comprising three subunits, alpha, beta, and gamma. It is encoded by two distinct genes, GNPTAB and GNPTG.

[Genes]
(alpha/beta) GNPTAB (N-acetylglucosamine-1-phosphate transferase subunits alpha and beta)
(gamma) GNPTG (N-acetylglucosamine-1-phosphate transferase subunit gamma)

[Pathways]
Lysosome (hsa04142)

[Networks]
Lysosome biogenesis (nt06550)

[Parent group]
Defects in lysosomal trafficking
Lysosomal storage disease

[Subgroups]
Mucolipidosis type III alpha/beta
Mucolipidosis type III gamma

[Classification]
Human diseases in ICD-11 classification > 05 Endocrine, nutritional or metabolic diseases > Metabolic disorders > Inborn errors of metabolism > 5C56  Lysosomal diseases
Pathway-based classification of diseases > Cellular processes > nt06550  Lysosome biogenesis

[Cross-references]
ICD-11: 5C56.20
MeSH: D009081 C565367
OMIM: 252600 252605

[References]
Kudo M et al. Mucolipidosis II (I-cell disease) and mucolipidosis IIIA (classical pseudo-hurler polydystrophy) are caused by mutations in the GlcNAc-phosphotransferase alpha / beta -subunits precursor gene. Am J Hum Genet 78:451-63 (2006) doi:10.1086/500849
Bargal R et al. When Mucolipidosis III meets Mucolipidosis II: GNPTA gene mutations in 24 patients. Mol Genet Metab 88:359-63 (2006) doi:10.1016/j.ymgme.2006.03.003
Dierks T et al. Molecular basis of multiple sulfatase deficiency, mucolipidosis II/III and Niemann-Pick C1 disease - Lysosomal storage disorders caused by defects of non-lysosomal proteins. Biochim Biophys Acta 1793:710-25 (2009) doi:10.1016/j.bbamcr.2008.11.015
Steet RA et al. A splicing mutation in the alpha/beta GlcNAc-1-phosphotransferase gene results in an adult onset form of mucolipidosis III associated with sensory neuropathy and cardiomyopathy. Am J Med Genet A 132A:369-75 (2005) PMID:15633164 [GNPTAB]
Persichetti E et al. Identification and molecular characterization of six novel mutations in the UDP-N-acetylglucosamine-1-phosphotransferase gamma subunit (GNPTG) gene in patients with mucolipidosis III gamma. Hum Mutat 30:978-84 (2009) PMID:19370764 [GNPTG]
